Organism: Streptococcus pyogenes serotype M49 (strain NZ131)

Member: D-alanine--D-alanyl carrier protein ligase, gene dltA (Spy49_1037c), UniProt B5XLX5, EC 6.2.1.54
  holo-[D-alanyl-carrier protein] + D-alanine + ATP = D-alanyl-[D-alanyl-carrier protein] + AMP + diphosphate [RHEA:55132]
  Location: Cytoplasm
  Function: Catalyzes the first step in the D-alanylation of lipoteichoic acid (LTA), the activation of D-alanine and its transfer onto the D-alanyl carrier protein (Dcp) DltC. In an ATP-dependent two-step reaction, forms a high energy D-alanyl-AMP intermediate, followed by transfer of the D-alanyl residue as a thiol ester to the phosphopantheinyl prosthetic group of the Dcp. D-alanylation of LTA plays an important role in modulating the properties of the cell wall in Gram-positive bacteria, influencing the net charge of the cell wall.
  Evidence for the pathway: by sequence model
Member: D-alanyl carrier protein, gene dltC (Spy49_1035c), UniProt B5XLX3
  Location: Cytoplasm
  Function: Carrier protein involved in the D-alanylation of lipoteichoic acid (LTA). The loading of thioester-linked D-alanine onto DltC is catalyzed by D-alanine--D-alanyl carrier protein ligase DltA. The DltC-carried D-alanyl group is further transferred to cell membrane phosphatidylglycerol (PG) by forming an ester bond, probably catalyzed by DltD. D-alanylation of LTA plays an important role in modulating the properties of the cell wall in Gram-positive bacteria, influencing the net charge of the cell wall.
  Evidence for the pathway: by sequence model

Pathway: lipoteichoic acid biosynthesis (cell wall biogenesis) in Streptococcus pyogenes serotype M49 (strain NZ131).
